Relations of Homo sapiens INTS14 in Comparative Toxicogenomics Database, through Pathway Commons
This database curates links between chemicals and genes. Its gene-to-gene pairs are inferred by rule, often only because both genes are linked to the same chemical, so the cited papers may not show a direct effect.

INTS14 has its state changed by OGA.
INTS14 is affected by Arsenic [PMID 25304211]; Resveratrol [PMID 23557933]; acrolein [PMID 32699268]; all-trans-retinoic acid [PMID 33167477]; alpha-pinene [PMID 32699268]; atrazine [PMID 22378314]; copper(II) sulfate [PMID 19549813]; dioxygen [PMID 24236059]; doxorubicin [PMID 29803840]; enzyme inhibitor [PMID 23301498]; folic acid [PMID 27293554]; gallic acid [PMID 34408198]; ivermectin [PMID 32959892]; lead(0) [PMID 28903495]; ozone [PMID 32699268]; sunitinib [PMID 31533062]; thimerosal [PMID 27188386]; valproic acid [PMID 25979313]; volatile organic compound [PMID 32699268].